MNXR185328: reaction in the MetaNetX namespace

Reaction: preQ0 at position 15 of an archaeal tRNA + NH4(+) = archaeosine at position 15 of an archaeal tRNA
Mass and charge balanced.
Compounds:
- preQ0 at position 15 of an archaeal tRNA (MNXM13182; metacycM:tRNA-PreQ0), C12H11N5O11P2*2, charge -2, SMILES [*]OP(=O)([O-])OC[C@H]1O[C@@H](N2C=C(C#N)C3=C2N=C(N)NC3=O)[C@H](O)[C@@H]1OP(=O)([O-])O[*]
- NH4(+) (MNXM729302; chebi:28938), H4N, charge 1, SMILES [H][N+]([H])([H])[H]
- archaeosine at position 15 of an archaeal tRNA (MNXM22218; metacycM:tRNA-archaeosine), C12H15N6O11P2*2, charge -1, SMILES [*]OP(=O)([O-])OC[C@H]1O[C@@H](N2C=C(C(N)=[NH2+])C3=C2N=C(N)NC3=O)[C@H](O)[C@@H]1OP(=O)([O-])O[*]
EC numbers: 2.6.1

The same reaction in each source database:
- MetaCyc RXN-19021: preQ0 at position 15 of an archaeal tRNA + ammonium => archaeosine at position 15 of an archaeal tRNA
- ModelSEED rxn43718: NH3 + tRNA-PreQ0 = tRNA-archaeosine
